# S-adenosyl-L-methionine:3'-hydroxy-N-methyl-(S)-coclaurine 4'-O-methyltransferase
KEGG reaction R03832

Equation:
S-Adenosyl-L-methionine + 3'-Hydroxy-N-methyl-(S)-coclaurine <=> S-Adenosyl-L-homocysteine + (S)-Reticuline + H+

Compounds:
- S-Adenosyl-L-methionine (C00019, C15H22N6O5S)
- S-Adenosyl-L-homocysteine (C00021, C14H20N6O5S)
- H+ (C00080, H)
- (S)-Reticuline (C02105, C19H23NO4)
- 3'-Hydroxy-N-methyl-(S)-coclaurine (C05202, C18H21NO4)

Substrate-product pairs:
- S-Adenosyl-L-methionine / S-Adenosyl-L-homocysteine (RC00003)
- (S)-Reticuline / 3'-Hydroxy-N-methyl-(S)-coclaurine (RC00392)

Pathways:
- Isoquinoline alkaloid biosynthesis (map00950)
- Metabolic pathways (map01100)
- Biosynthesis of secondary metabolites (map01110)

Modules:
- Reticuline biosynthesis, dopamine + 4HPAA => (S)-reticuline (M00943)

Enzymes:
- 3'-hydroxy-N-methyl-(S)-coclaurine 4'-O-methyltransferase (EC 2.1.1.116)

Orthologs:
- 3'-hydroxy-N-methyl-(S)-coclaurine 4'-O-methyltransferase (K13386)

Cross-references:
- RHEA: 17792
